Reaction: octadecanoyl-CoA + diphosphate + AMP = octadecanoate + ATP + CoA
Mass and charge balanced.
Compounds:
- octadecanoyl-CoA (MNXM1104352; chebi:57394), C39H66N7O17P3S, charge -4, SMILES CCCCCCCCCCCCCCCCCC(=O)SCCNC(=O)CCNC(=O)[C@H](O)C(C)(C)COP(=O)([O-])OP(=O)([O-])OC[C@H]1O[C@@H](N2C=NC3=C2N=CN=C3N)[C@H](O)[C@@H]1OP(=O)([O-])[O-]
- diphosphate (MNXM11; chebi:33019), HO7P2, charge -3, SMILES [H]OP(=O)([O-])OP(=O)([O-])[O-]
- AMP (MNXM728294; chebi:456215), C10H12N5O7P, charge -2, SMILES NC1=NC=NC2=C1N=CN2[C@@H]1O[C@H](COP(=O)([O-])[O-])[C@@H](O)[C@H]1O
- octadecanoate (MNXM236; chebi:25629), C18H35O2, charge -1, SMILES CCCCCCCCCCCCCCCCCC(=O)[O-]
- ATP (MNXM3; chebi:30616), C10H12N5O13P3, charge -4, SMILES NC1=NC=NC2=C1N=CN2[C@@H]1O[C@H](COP(=O)([O-])OP(=O)([O-])OP(=O)([O-])[O-])[C@@H](O)[C@H]1O
- CoA (MNXM727276; chebi:57287), C21H32N7O16P3S, charge -4, SMILES CC(C)(COP(=O)([O-])OP(=O)([O-])OC[C@H]1O[C@@H](N2C=NC3=C2N=CN=C3N)[C@H](O)[C@@H]1OP(=O)([O-])[O-])[C@@H](O)C(=O)NCCC(=O)NCCS

The same reaction in each source database:
- BiGG: AMP C10H12N5O7P + Diphosphate + Stearoyl-CoA (n-C18:0CoA) = ATP C10H12N5O13P3 + Coenzyme A + Octadecanoate (n-C18:0)
- BiGG: AMP C10H12N5O7P + Diphosphate + Octadecanoyl-coa = ATP C10H12N5O13P3 + Coenzyme A + Octadecanoate (n-C18:0)
- BiGG: AMP C10H12N5O7P + Diphosphate + Stearoyl-CoA (n-C18:0CoA) = Coenzyme A + ATP C10H12N5O13P3 + Octadecanoate (n-C18:0)
- MetaCyc: stearate + coenzyme A + ATP => stearoyl-CoA + AMP + diphosphate
- Rhea: octadecanoate + ATP + CoA = octadecanoyl-CoA + AMP + diphosphate
- SABIO-RK: ATP + Coenzyme A + Stearate = Diphosphate + AMP + Stearoyl-CoA
- ModelSEED: ATP + CoA + ocdca = PPi + AMP + H+ + strcoa
- ModelSEED: ATP + CoA + H+ + ocdca = PPi + AMP + octadecanoyl-CoA
- VMH: ATP + Coenzyme A + octadecanoate (n-C18:0) => Diphosphate + AMP + Stearoyl-CoA (n-C18:0CoA)
- VMH: ATP + Coenzyme A + octadecanoate (n-C18:0) => AMP + Diphosphate + Stearoyl-CoA (n-C18:0CoA)

Names: Fatty acid CoA ligase octadecanoate; Long-chain acyl-CoA synthetase (18:0); Long-Chain-Fatty-Acid Coenzyme A Ligase; acyl-coenzyme A ligase; ACS3; FAA1; LCFA synthetase; RXN-7904.c.metaexp.STEARIC_ACID_STEAROYL-COA; acyl coa transferase (c18:0); acyl coenzyme A synthetase; acyl-CoA ligase; acyl-CoA synthetase; acyl-activating enzyme; arachidonyl-CoA synthetase; fatty acid CoA ligase; fatty acid elongase; fatty acid thiokinase (long chain); fatty acyl-coenzyme A synthetase; fatty-acid--CoA ligase (octadecanoate); lignoceroyl-CoA synthase; long chain fatty acyl-CoA synthetase; long-chain acyl CoA synthetase; long-chain acyl-CoA synthetase I; long-chain acyl-CoA synthetase II; long-chain acyl-coenzyme A synthetase; long-chain fatty acid:CoA ligase (AMP-forming); long-chain fatty acyl coenzyme A synthetase; long-chain-fatty-acid-CoA ligase; oleoyl-CoA synthetase; palmitoyl coenzyme A synthetase; palmitoyl-CoA ligase; palmitoyl-CoA synthase; pristanoyl-CoA synthetase; stearoyl-CoA synthetase; thiokinase; Long-chain-fatty-acid--CoA ligase 3; FAA3_2; RXN-7904.d.metaexp.STEARIC_ACID_STEAROYL-COA; RXN-7904.m.metaexp.STEARIC_ACID_STEAROYL-COA; RXN-7904.v.metaexp.STEARIC_ACID_STEAROYL-COA
EC numbers: 6.2.1.3 (long-chain-fatty-acid--CoA ligase)
Source identifiers: BiGG FACOAL180, BiGG FACOAL180_1, BiGG HMR_2957, MetaCyc RXN-16380, Rhea 33615, SABIO-RK 10953, ModelSEED rxn09449, ModelSEED rxn12923, ModelSEED rxn37328, ModelSEED rxn37333, ModelSEED rxn37338, ModelSEED rxn37341, VMH FACOAL180, VMH FACOAL180i, VMH HMR_2957
MetaNetX MNXR137208
